Malonyl-CoA biosynthesis in Shigella dysenteriae serotype 1 (strain Sd197)

Class: Lipid metabolism

Sub-pathway: malonyl-CoA from acetyl-CoA
Step 1 of 1: Acetyl-coenzyme A carboxylase carboxyl transferase subunit alpha, gene accA (SDY_0201), UniProt Q32JS4, EC 2.1.3.15
  N(6)-carboxybiotinyl-L-lysyl-[protein] + acetyl-CoA = N(6)-biotinyl-L-lysyl-[protein] + malonyl-CoA [RHEA:54728]
  Location: Cytoplasm
  Function: Component of the acetyl coenzyme A carboxylase (ACC) complex. First, biotin carboxylase catalyzes the carboxylation of biotin on its carrier protein (BCCP) and then the CO(2) group is transferred by the carboxyltransferase to acetyl-CoA to form malonyl-CoA.
  Evidence for the pathway: by sequence model
Step 1 of 1: Acetyl-coenzyme A carboxylase carboxyl transferase subunit beta, gene accD (SDY_2515), UniProt Q32DM0, EC 2.1.3.15
  N(6)-carboxybiotinyl-L-lysyl-[protein] + acetyl-CoA = N(6)-biotinyl-L-lysyl-[protein] + malonyl-CoA [RHEA:54728]
  Cofactors: Zn(2+)
  Location: Cytoplasm
  Function: Component of the acetyl coenzyme A carboxylase (ACC) complex. Biotin carboxylase (BC) catalyzes the carboxylation of biotin on its carrier protein (BCCP) and then the CO(2) group is transferred by the transcarboxylase to acetyl-CoA to form malonyl-CoA.
  Evidence for the pathway: by sequence model
